MNXR94778: 2-Aminoacrylate hydrolysis

Reaction: pyruvate (MNXM23) + NH4(+) (MNXM729302) = 2-aminoprop-2-enoate (MNXM734499) + H2O (WATER)
Mass and charge balanced.
Compounds:
- pyruvate (MNXM23; chebi:15361), C3H3O3, charge -1, SMILES CC(=O)C(=O)[O-]
- NH4(+) (MNXM729302; chebi:28938), H4N, charge 1, SMILES [H][N+]([H])([H])[H]
- 2-aminoprop-2-enoate (MNXM734499; chebi:76565), C3H5NO2, charge 0, SMILES C=C([NH3+])C(=O)[O-]
- H2O (WATER; mnx:WATER), H2O, charge 0, SMILES [H]O[H]
EC numbers: 4.3.1.17 (L-serine ammonia-lyase)

The same reaction in each source database:
- BiGG 2AMACHYD (2-Aminoacrylate hydrolysis): Ammonium + Pyruvate = H2O H2O + 2-Aminoacrylate
- KEGG R08698 (2-aminoacrylate aminohydrolase): Dehydroalanine + H2O <=> Pyruvate + Ammonia
- MetaCyc RXN-8899: 2-aminoprop-2-enoate + H2O => pyruvate + ammonium
- ModelSEED rxn14245 (2-Aminoacrylate aminohydrolase; R08698): H2O + Dehydroalanine = NH3 + Pyruvate
- ModelSEED rxn47672: H2O + Dehydroalanine = Pyruvate + NH4+
- VMH 2AMACHYD: Water + 2-aminoacrylic acid => Ammonium + Pyruvate
